One subsystem of Published model iPP668, a genome-scale metabolic model of an organism that the file does not name: 1 reaction.
The model file names no subsystems; reactions are grouped by the subsystem or pathway that their identifiers have in BiGG, VMH, KEGG or MetaCyc, so a group may be only a fragment of its pathway.

1. Arabinose reductase, EC 1.1.1.2, 1.1.1.21
   arab-L + h + nadph => abt + nadp  (cytoplasm)

Subsystem: Pentose and glucuronate interconversions